RPS6KA3: pathway-derived functional interactions
Reactome functional interaction network. Organism: Homo sapiens.

RPS6KA3 acts on [activation, catalysis] CREB1, SRF.
RPS6KA3 acts on [activation] ELK1, RPS6.
RPS6KA3 acts on [catalysis, same complex, shared input] AP2A1, AP2A2, AP2B1, AP2M1, AP2S1, CLTA, CLTC, L1CAM, SH3GL2.
RPS6KA3 acts on [catalysis] CEBPB.
RPS6KA3 acts on and is acted on by [activation, catalysis] PDPK1.
RPS6KA3 is acted on by [activation, catalysis] MAPK1, MAPK3.
RPS6KA3 is acted on by [catalysis] MAPK7.
RPS6KA3 is functionally linked, without direction, to [same reaction] AR.